Reactions with no subsystem in Acinetobacter baumannii ATCC 17978 (part 5 of 9)
Subsystem of iACB23LX: Novel high-quality model of A. baumannii ATCC 17978 (BioModels MODEL2309120001), a genome-scale metabolic model of Acinetobacter baumannii ATCC 17978. It holds 1331 reactions and 608 genes.

579. HIAA
   H2O + 3-[(3aS,4S,5R,7aS)-5-hydroxy-7a-methyl-1-oxo-octahydro-1H-inden-4-yl]-3-oxopropanoyl-CoA => Acetyl-CoA + 3-[(3aS,4S,5R,7aS)-5-hydroxy-7a-methyl-1-oxo-octahydro-1H-indene-4-carboxylate + 4 H+  (cytosol)

580. THIA Transport
   3-[(3aS,4S,5R,7aS)-5-hydroxy-7a-methyl-1-oxo-octahydro-1H-indene-4-carboxylate [extracellular space] <=> 3-[(3aS,4S,5R,7aS)-5-hydroxy-7a-methyl-1-oxo-octahydro-1H-indene-4-carboxylate [cytosol]

581. MNXR19104
   Chsterol c + NAD+ => Cholest-4-en-3-one + H+ + NADH  (cytosol)
   Genes: YP_001085420.1

582. Chitobiose transport via diffusion (extracellular to periplasm)
   N,N'-diacetylchitobiose [extracellular space] <=> N,N'-diacetylchitobiose [periplasm]

583. Chitobiose transport via PEP:Pyr PTS (periplasm)
   N,N'-diacetylchitobiose [periplasm] + Phosphoenolpyruvate [cytosol] => Diacetylchitobiose-6-phosphate [cytosol] + Pyruvate [cytosol]
   Genes: YP_001083470.1

584. Diacetylchitobiose-6-phosphate hydrolase
   Diacetylchitobiose-6-phosphate + H2O => N-Acetyl-D-glucosamine 6-phosphate + N-Acetyl-D-glucosamine  (cytosol)

585. Cinnamic acid transport  diffusion  extra organism
   Trans-Cinnamate [extracellular space] <=> Trans-Cinnamate [periplasm]

586. Cinnamic acid transport  diffusion  periplasm
   Trans-Cinnamate [cytosol] <=> Trans-Cinnamate [periplasm]

587. Citrate transport via diffusion (extracellular to periplasm)
   Citrate [extracellular space] <=> Citrate [periplasm]
   Genes: YP_001084139.1

588. Citrate proton symport periplasm
   Citrate [periplasm] + H+ [periplasm] => Citrate [cytosol] + H+ [cytosol]
   Genes: YP_001083770.1 or YP_001084038.1

589. Chloride (Cl-1) transport via diffusion (extracellular to periplasm)
   Chloride [extracellular space] <=> Chloride [periplasm]
   Genes: YP_001083918.1 or YP_001084067.1

590. Carboxymycobactin transport via ton system  extracellular
   Iron(III) chelated carboxymycobactin T (R=8 carbon, final carbon is carboxyl group) [extracellular space] + H+ [periplasm] => Iron(III) chelated carboxymycobactin T (R=8 carbon, final carbon is carboxyl group) [periplasm] + H+ [cytosol]
   Genes: YP_001085406.1 and YP_001085610.1 and YP_001085611.1

591. Carboxymycobactin transport via ABC system  periplasm
   ATP [cytosol] + Iron(III) chelated carboxymycobactin T (R=8 carbon, final carbon is carboxyl group) [periplasm] + H2O [cytosol] => ADP [cytosol] + Iron(III) chelated carboxymycobactin T (R=8 carbon, final carbon is carboxyl group) [cytosol] + H+ [cytosol] + Phosphate [cytosol]
   Genes: (YP_001085407.1 and YP_001085408.1 and YP_001085409.1) or (YP_001085407.1 and YP_001085408.1 and YP_001085410.1)

592. CO2 transporter via diffusion
   CO2 [extracellular space] <=> CO2 [cytosol]
   Genes: none (spontaneous)

593. CO2 transport via diffusion (extracellular to periplasm)
   CO2 [extracellular space] <=> CO2 [periplasm]
   Genes: YP_001083918.1 or YP_001084067.1 (can also be spontaneous)

594. CO2 transporter via diffusion (periplasm)
   CO2 [periplasm] <=> CO2 [cytosol]
   Genes: none (spontaneous)

595. Conyferyl alcohol transport via diffusion  extracellular to periplasm
   Coniferol [extracellular space] <=> Coniferol [periplasm]

596. Conyferyl alcohol transport via diffusion   periplasm
   Coniferol [periplasm] <=> Coniferol [cytosol]

597. Coniferyl alcohol dehydrogenase
   Coniferol + NAD+ => Coniferyl aldehyde + H+ + NADH  (cytosol)
   Genes: YP_001084817.1

598. Cobalt transport via ABC system
   ATP [cytosol] + Co2+ [extracellular space] + H2O [cytosol] => ADP [cytosol] + Co2+ [cytosol] + H+ [cytosol] + Phosphate [cytosol]
   Genes: YP_001086214.1

599. Co transport via diffusion (extracellular to periplasm)
   Carbon monoxide [extracellular space] <=> Carbon monoxide [periplasm]
   Genes: none (spontaneous)

600. Co transport via diffusion (periplasm to cytosol)
   Carbon monoxide [periplasm] <=> Carbon monoxide [cytosol]
   Genes: none (spontaneous)

601. L-carnitine transport via ABC system
   ATP [cytosol] + L-Carnitine [extracellular space] + H2O [cytosol] => ADP [cytosol] + L-Carnitine [cytosol] + H+ [cytosol] + Phosphate [cytosol]
   Genes: YP_001085397.1

602. Carnitine 3 dehydrogenase
   L-Carnitine + NAD+ => 3 dehydrocarnitine + H+ + NADH  (cytosol)

603. L-carnitine transport via diffusion (extracellular to periplasm)
   L-Carnitine [extracellular space] <=> L-Carnitine [periplasm]

604. L-carnitine transport via ABC system (periplasm)
   ATP [cytosol] + L-Carnitine [periplasm] + H2O [cytosol] => ADP [cytosol] + L-Carnitine [cytosol] + H+ [cytosol] + Phosphate [cytosol]
   Genes: YP_001085397.1

605. Cytosine transport in via proton symport
   Cytosine [extracellular space] + H+ [extracellular space] => Cytosine [cytosol] + H+ [cytosol]
   Genes: YP_001084422.1 or YP_001084533.1

606. Pyrimidine-nucleoside phosphorylase (cytosine)
   Cytidine + Phosphate <=> Cytosine + Alpha-D-Ribose 1-phosphate  (cytosol)

607. Nucleotide phosphatase
   Nicotinate D-ribonucleoside + Phosphate <=> Nicotinate + Alpha-D-Ribose 1-phosphate + H+  (cytosol)

608. Purine-nucleoside phosphorylase
   Phosphate + N Ribosylnicotinamide <=> Nicotinamide + Alpha-D-Ribose 1-phosphate + H+  (cytosol)

609. Cyanide transport via diffusion (extracellular to periplasm)
   Hydrogen cyanide [extracellular space] <=> Hydrogen cyanide [periplasm]

610. Cyanate transport via proton symport  periplasm
   Hydrogen cyanide [periplasm] + H+ [periplasm] => Hydrogen cyanide [cytosol] + H+ [cytosol]
   Genes: YP_001084346.1

611. Cyanate transport via diffusion (extracellular to periplasm)
   Cyanate [extracellular space] <=> Cyanate [periplasm]

612. Cyanate transport via proton symport (periplasm)
   Cyanate [periplasm] + H+ [periplasm] => Cyanate [cytosol] + H+ [cytosol]
   Genes: YP_001084346.1

613. Cyanate aminohydrolase
   Cyanate + 2 H+ + Bicarbonate => 2 CO2 + Ammonia  (cytosol)

614. L cysteine reversible transport via proton symport
   L-Cysteine [extracellular space] + H+ [extracellular space] => L-Cysteine [cytosol] + H+ [cytosol]
   Genes: YP_001085492.1

615. Cytochrome oxidase bd (ubiquinol-8: 2 protons)
   2 H+ [cytosol] + 0.5 O2 [cytosol] + Ubiquinol-8 [cytosol] => H2O [cytosol] + 2 H+ [extracellular space] + Ubiquinone-8 [cytosol]
   Genes: (YP_001084463.1 and YP_001084464.1 and YP_001085195.1 and YP_001085196.1 and YP_001085197.1 and YP_001085198.1 and YP_001085199.1) or (YP_001084953.1 and YP_001084954.1 and YP_001085195.1 and YP_001085196.1 and YP_001085197.1 and YP_001085198.1 and YP_001085199.1)

616. Major Facilitator(MFS) TCDB:2.A.1.14.6
   Chloride [extracellular space] <=> Chloride [cytosol]
   Genes: YP_001084301.1

617. D23APt
   2,3-diaminopropionate [extracellular space] => 2,3-diaminopropionate [cytosol]

618. 1,5-Diaminopentane transport via diffusion (extracellular to periplasm)
   1,5-Diaminopentane [extracellular space] <=> 1,5-Diaminopentane [periplasm]

619. DATP amine hydrolysis (spontaneous)
   DATP + H2O + H+ => DITP(4-) + Ammonium  (cytosol)
   Genes: none (spontaneous)

620. Decanoate transport via diffusion (extracellular to periplasm)
   Decanoate (n-C10:0) [extracellular space] <=> Decanoate (n-C10:0) [periplasm]

621. Fatty-acid-CoA ligase (decanoate transport via vectoral Co-A coupling)
   ATP [cytosol] + CoA [cytosol] + Decanoate (n-C10:0) [periplasm] + H+ [periplasm] => AMP [cytosol] + Decanoyl-CoA (n-C10:0CoA) [cytosol] + H+ [cytosol] + Diphosphate [cytosol]
   Genes: YP_001084408.1

622. Fatty-acid-CoA thioesterase (decanoate), EC 3.1.2.2
   Decanoyl-CoA (n-C10:0CoA) + H2O => CoA + Decanoate (n-C10:0) + H+  (cytosol)
   Genes: YP_001086089.1

623. Fatty acid synthase  n C120, EC 2.3.1.85
   Decanoate (n-C10:0) + 3 H+ + Malonyl CoA + 2 NADPH => CO2 + CoA + Dodecanoate (n-C12:0) + H2O + 2 NADP+  (cytosol)

624. DCTP deaminase, EC 3.5.4.13
   CTP + H2O + H+ => Ammonium + UTP  (cytosol)
   Genes: YP_001083826.1

625. Diguanylate cyclase
   2 GTP + 2 H+ => Cyclic diguanosine monophosphate + 2 Diphosphate  (cytosol)
   Genes: YP_001083793.1 or YP_001084100.1 or YP_001084978.1 or YP_001085007.1 or YP_001085361.1 or YP_001085526.1 or YP_001086221.1 or YP_001086287.1 or YP_001086336.1

626. 3,5-cyclic-nucleotide phosphodiesterase
   Cyclic diguanosine monophosphate + H2O => 5-Phosphoguanylyl(3->5)guanosine + 3 H+  (cytosol)
   Genes: YP_001084284.1 or YP_001084424.1 or YP_001084978.1 or YP_001085007.1 or YP_001085361.1

627. Linear diguanylate phosphodiesterase
   5-Phosphoguanylyl(3->5)guanosine + H2O => 2 GMP + H+  (cytosol)

628. Guanylate kinase  GMPdATP, EC 2.7.4.8
   DATP + GMP <=> DADP + GDP  (cytosol)
   Genes: YP_001086169.1

629. Dihydroneopterin aldolase
   Dihydroneopterin => 2 Amino 4 hydroxy 6 hydroxymethyl 7 8 dihydropteridine + Glycolaldehyde  (cytosol)
   Genes: YP_001085173.1

630. DHR_1
   N-Carbamoyl-L-aspartate + H+ <=> (S)-Dihydroorotate + H2O  (cytosol)
   Genes: YP_001086348.2

631. Dihydoorotic acid dehydrogenase (quinone8)
   (S)-Dihydroorotate + Ubiquinone-8 => Orotate + Ubiquinol-8  (cytosol)
   Genes: YP_001085278.1

632. Dipeptide transport via ABC system  ala asp
   Ala L asp L [extracellular space] + ATP [cytosol] + H2O [cytosol] => ADP [cytosol] + Ala L asp L [cytosol] + H+ [cytosol] + Phosphate [cytosol]
   Genes: YP_001084641.1

633. Dipeptide transport via ABC system  gly glu
   ATP [cytosol] + Gly glu L [extracellular space] + H2O [cytosol] => ADP [cytosol] + Gly glu L [cytosol] + H+ [cytosol] + Phosphate [cytosol]
   Genes: YP_001084641.1

634. Dipeptide transport via ABC system  met ala
   ATP [cytosol] + H2O [cytosol] + Met L ala L C8H16N2O3S [extracellular space] => ADP [cytosol] + H+ [cytosol] + Met L ala L C8H16N2O3S [cytosol] + Phosphate [cytosol]
   Genes: YP_001084641.1

635. Dipeptide transport via ABC system  gly asp
   ATP [cytosol] + Gly asp L C6H9N2O5 [extracellular space] + H2O [cytosol] => ADP [cytosol] + Gly asp L C6H9N2O5 [cytosol] + H+ [cytosol] + Phosphate [cytosol]
   Genes: YP_001084641.1

636. Dipeptide transport via ABC system  gly pro L
   ATP [cytosol] + Gly pro L [extracellular space] + H2O [cytosol] => ADP [cytosol] + Gly pro L [cytosol] + H+ [cytosol] + Phosphate [cytosol]
   Genes: YP_001084641.1

637. Aminopeptidase
   Gly pro L + H2O => Glycine + L-Proline  (cytosol)
   Genes: YP_001084073.1

638. Dipeptide transport via ABC system  cgly
   ATP [cytosol] + Cys Gly [extracellular space] + H2O [cytosol] => ADP [cytosol] + Cys Gly [cytosol] + H+ [cytosol] + Phosphate [cytosol]
   Genes: YP_001084641.1

639. Dipeptide transport via ABC system  ala glu
   Ala L glu L [extracellular space] + ATP [cytosol] + H2O [cytosol] => ADP [cytosol] + Ala L glu L [cytosol] + H+ [cytosol] + Phosphate [cytosol]
   Genes: YP_001084641.1

640. Dipeptide transport via ABC system  gly asn
   ATP [cytosol] + Gly asn L [extracellular space] + H2O [cytosol] => ADP [cytosol] + Gly asn L [cytosol] + H+ [cytosol] + Phosphate [cytosol]
   Genes: YP_001084641.1

641. D Amino acid dehydrogenase
   FAD + H2O + D-Lysine => 6-Amino-2-oxohexanoate + FADH2 + Ammonium + 2 H+  (cytosol)
   Genes: YP_001084107.1

642. Dimethyl sulfone transport via diffusion  extracellular to periplasm
   Dimethyl sulfone [extracellular space] <=> Dimethyl sulfone [periplasm]

643. Dimethyl sulfone transport via ABC system  periplasm
   ATP [cytosol] + Dimethyl sulfone [periplasm] + H2O [cytosol] => ADP [cytosol] + Dimethyl sulfone [cytosol] + H+ [cytosol] + Phosphate [cytosol]
   Genes: YP_001084316.1

644. FMNH2 dependent dimethylsulfone monooxygenase
   Dimethyl sulfone + 2 Reduced FMN + 2 O2 + 3 H+ => Formaldehyde + 2 FMN C17H19N4O9P + 2 H2O + Methanesulfonate  (cytosol)
   Genes: YP_001086297.1

645. FmnRD dependent monooxygenase  methanesulfonate
   Flavin mononucleotide reduced + Methanesulfonate + O2 + H+ => Formaldehyde + FMN C17H19N4O9P + H2O + Sulfite  (cytosol)
   Genes: YP_001084468.1

646. Deoxyribose transport in via proton symporter
   Deoxyribose [extracellular space] + H+ [extracellular space] => Deoxyribose [cytosol] + H+ [cytosol]

647. S-methyl-5-thio-D-ribose 1-phosphate transport via diffusion
   5-Methylthio-5-deoxy-D-ribulose 1-phosphate [cytosol] => 5-Methylthio-5-deoxy-D-ribulose 1-phosphate [extracellular space]

648. D-serine transport via diffusion (extracellular to periplasm)
   D-Serine [extracellular space] <=> D-Serine [periplasm]

649. D-serine transport in via proton symport (periplasm)
   H+ [periplasm] + D-Serine [periplasm] => H+ [cytosol] + D-Serine [cytosol]
   Genes: YP_001085652.1

650. D Amino acid dehydrogenase  ser D
   FAD + H2O + D-Serine => FADH2 + Hydroxypyruvate + Ammonium + 2 H+  (cytosol)
   Genes: YP_001084107.1

651. D-serine dehydrogenase
   NADP+ + D-Serine <=> 2-Aminomalonate semialdehyde + H+ + NADPH  (cytosol)
   Genes: YP_001085533.1

652. L-serine dehydrogenase, EC 1.1.1.276
   NADP+ + L-Serine <=> 2-Aminomalonate semialdehyde + H+ + NADPH  (cytosol)
   Genes: YP_001085533.1

653. Deoxyuridine kinase (ATP:Deoxyuridine)
   ATP + Deoxyuridine => ADP + DUMP + H+  (cytosol)

654. Ethanolamine transport via diffusion (extracellular)
   Ethanolamine [extracellular space] <=> Ethanolamine [periplasm]

655. Ethanolamine transport in via proton symport
   Ethanolamine [periplasm] + H+ [periplasm] => Ethanolamine [cytosol] + H+ [cytosol]
   Genes: YP_001085132.1

656. Ethanesulfonate transport via diffusion (extracellular to periplasm)
   Ethanesulfonate [extracellular space] <=> Ethanesulfonate [periplasm]
   Genes: YP_001083918.1 or YP_001084067.1

657. Ethanesulfonate transport via ABC system (periplasm)
   ATP [cytosol] + Ethanesulfonate [periplasm] + H2O [cytosol] => ADP [cytosol] + Ethanesulfonate [cytosol] + H+ [cytosol] + Phosphate [cytosol]
   Genes: YP_001084315.1 or YP_001084316.1 or YP_001085102.1

658. FMNH2-dependent monooxygenase (ethanesulfonate)
   Ethanesulfonate + Reduced FMN + O2 + H+ => Acetaldehyde + FMN C17H19N4O9P + H2O + Sulfite  (cytosol)
   Genes: YP_001083125.1

659. Ethanol transport via diffusion (extracellular to periplasm)
   Ethanol [extracellular space] <=> Ethanol [periplasm]
   Genes: YP_001083918.1 or YP_001084067.1

660. Ethanol reversible transport via diffusion (periplasm)
   Ethanol [periplasm] <=> Ethanol [cytosol]
   Genes: none (spontaneous)

661. Iron (II) transport via ABC system
   ATP [cytosol] + Fe2+ [extracellular space] + H2O [cytosol] => ADP [cytosol] + Fe2+ [cytosol] + H+ [cytosol] + Phosphate [cytosol]
   Genes: YP_001083320.1 or YP_001083704.1

662. Iron  II  transport
   Fe2+ [extracellular space] => Fe2+ [cytosol]
   Genes: YP_001083704.1

663. Ferric-dicitrate transport via ton system (extracellular)
   Fe(III)dicitrate [extracellular space] + H+ [periplasm] => Fe(III)dicitrate [periplasm] + H+ [cytosol]
   Genes: (YP_001085610.1 and YP_001085611.1) or (YP_001084632.1 and YP_001084636.1 and YP_001085610.1) or (YP_001084636.1 and YP_001085610.1 and YP_001085611.1) or (YP_001085379.1 and YP_001085610.1 and YP_001085611.1) or (YP_001085610.1 and YP_001085611.1 and YP_001086316.1)

664. Iron transport from ferric dicitrate via ABC system  periplasm
   ATP [cytosol] + Fe(III)dicitrate [periplasm] + H2O [cytosol] => ADP [cytosol] + Fe(III)dicitrate [cytosol] + H+ [cytosol] + Phosphate [cytosol]
   Genes: (YP_001085407.1 and YP_001085408.1 and YP_001085409.1) or (YP_001085407.1 and YP_001085408.1 and YP_001085410.1)

665. Iron transport from ferric-dicitrate via ABC system (periplasm)
   ATP [cytosol] + Fe(III)dicitrate [periplasm] + H2O [cytosol] => ADP [cytosol] + 2 Citrate [cytosol] + Iron (Fe3+) [cytosol] + H+ [cytosol] + Phosphate [cytosol]
   Genes: (YP_001085407.1 and YP_001085408.1 and YP_001085409.1) or (YP_001085407.1 and YP_001085408.1 and YP_001085410.1)

666. Iron (III) transport via ABC system, EC 3.6.3.30
   ATP [cytosol] + Iron (Fe3+) [extracellular space] + H2O [cytosol] => ADP [cytosol] + Iron (Fe3+) [cytosol] + H+ [cytosol] + Phosphate [cytosol]
   Genes: YP_001084391.1 or YP_001084814.1 or YP_001084815.1 or YP_001085397.1 or (YP_001084814.1 and YP_001084815.1)

667. Iron (III) transport via diffusion (extracellular to periplasm)
   Iron (Fe3+) [extracellular space] <=> Iron (Fe3+) [periplasm]
   Genes: YP_001083918.1 or YP_001084067.1

668. Iron (III) transport via ABC system (GTP) (periplasm)
   Iron (Fe3+) [periplasm] + GTP [cytosol] + H2O [cytosol] => Iron (Fe3+) [cytosol] + GDP [cytosol] + H+ [cytosol] + Phosphate [cytosol]
   Genes: YP_001083561.1

669. Iron  III  dicitrate transport via ABC system
   ATP [cytosol] + 2 Citrate [extracellular space] + Iron (Fe3+) [extracellular space] + H2O [cytosol] => ADP [cytosol] + 2 Citrate [cytosol] + Iron (Fe3+) [cytosol] + H+ [cytosol] + Phosphate [cytosol]
   Genes: YP_001085398.1

670. Ferulate transport via diffusion  extracellular to periplasm
   Ferulate [extracellular space] <=> Ferulate [periplasm]

671. Ferulate transport via diffusion   periplasm
   Ferulate [periplasm] <=> Ferulate [cytosol]

672. FGFT
   N2-Formyl-N1-(5-phospho-D-ribosyl)glycinamide + 2 H+ + 5,6,7,8-Tetrahydrofolate => N1-(5-Phospho-D-ribosyl)glycinamide + H2O + 5,10-Methenyltetrahydrofolate  (cytosol)
   Genes: YP_001084505.1 or YP_001085625.1

673. MTAM_1
   5-Formyltetrahydrofolate + H+ <=> H2O + 5,10-Methenyltetrahydrofolate  (cytosol)

674. Folate transport via proton simport
   Folate [extracellular space] + H+ [extracellular space] => Folate [cytosol] + H+ [cytosol]

675. Formate transport via diffusion (extracellular to periplasm)
   Formate [extracellular space] <=> Formate [periplasm]
   Genes: YP_001083918.1 or YP_001084067.1

676. Formate transport via proton symport (uptake only, periplasm)
   Formate [periplasm] + H+ [periplasm] => Formate [cytosol] + H+ [cytosol]
   Genes: YP_001086417.1

677. FORMATE-DEHYDROGENASE-NADP+-RXN
   Formate + NADP+ => CO2 + NADPH  (cytosol)
   Genes: YP_001085029.1

678. D-fructose transport via PEP:Pyr PTS
   D-Fructose [extracellular space] + Phosphoenolpyruvate [cytosol] => D-Fructose 1-phosphate [cytosol] + Pyruvate [cytosol]
   Genes: YP_001083470.1 or (YP_001083470.1 and YP_001083642.1)

679. D-fructose 1-phosphate phosphatase
   D-Fructose 1-phosphate + H2O => D-Fructose + Phosphate  (cytosol)
   Genes: YP_001083752.1 or YP_001084687.1

680. D-fructose transport via diffusion (extracellular to periplasm)
   D-Fructose [extracellular space] <=> D-Fructose [periplasm]
   Genes: YP_001085857.1

681. Fructose transport via PEP:Pyr PTS (f6p generating) (periplasm)
   D-Fructose [periplasm] + Phosphoenolpyruvate [cytosol] => D-Fructose 6-phosphate [cytosol] + Pyruvate [cytosol]
   Genes: YP_001083470.1

682. D-fructose 6-phosphate phosphatase
   D-Fructose 6-phosphate + H2O => D-Fructose + Phosphate  (cytosol)
   Genes: YP_001083752.1 or YP_001084687.1

683. D-fructose transport via PEP:Pyr PTS (periplasm)
   D-Fructose [periplasm] + Phosphoenolpyruvate [cytosol] => D-Fructose 1-phosphate [cytosol] + Pyruvate [cytosol]
   Genes: YP_001083470.1 or (YP_001084974.1 and YP_001084976.1)

684. FUCpts
   L-fuculose [extracellular space] + Phosphoenolpyruvate [cytosol] => L-Fuculose 1-phosphate [cytosol] + Pyruvate [cytosol]

685. Fumarate transport via proton symport (2 H)
   Fumarate [extracellular space] + 2 H+ [extracellular space] => Fumarate [cytosol] + 2 H+ [cytosol]
   Genes: YP_001085225.1 or YP_001085305.1

686. Fumarate reversible transport via symport
   Fumarate [extracellular space] + H+ [extracellular space] => Fumarate [cytosol] + H+ [cytosol]
   Genes: YP_001083969.1

687. Glycero-3-phosphocholine transport via diffusion (extracellular to periplasm)
   Sn-Glycero-3-phosphocholine [extracellular space] <=> Sn-Glycero-3-phosphocholine [periplasm]

688. Sn-glycerol-3-phosphocholine transport via ABC system (periplasm)
   ATP [cytosol] + Sn-Glycero-3-phosphocholine [periplasm] + H2O [cytosol] => ADP [cytosol] + Sn-Glycero-3-phosphocholine [cytosol] + H+ [cytosol] + Phosphate [cytosol]
   Genes: YP_001084391.1

689. D-galactonate transport via proton symport, reversible
   D-Galactonate [extracellular space] + H+ [extracellular space] => D-Galactonate [cytosol] + H+ [cytosol]
   Genes: YP_001083986.1

690. D-galactarte transport via diffusion (extracellular to periplasm)
   D-Galactarate [extracellular space] <=> D-Galactarate [periplasm]

691. D-galactarte transport via proton symport, reversible (periplasm)
   D-Galactarate [periplasm] + H+ [periplasm] => D-Galactarate [cytosol] + H+ [cytosol]
   Genes: YP_001084131.1 or YP_001084834.1

692. Aldose 1-epimerase (glucose)
   D-Glucose (glc__bD_c) <=> D-Glucose (glc__D_c)  (cytosol)
   Genes: YP_001083999.1

693. Manose epimerase
   D-Mannose <=> D-Glucose  (cytosol)

694. Galactitol transport via PEP:Pyr PTS
   Galactitol [extracellular space] + Phosphoenolpyruvate [cytosol] => Galactitol 1-phosphate [cytosol] + Pyruvate [cytosol]
   Genes: YP_001083470.1 or (YP_001083470.1 and YP_001083642.1)

695. D-Galacturonate transport (transport mechanism unknown - evidence from biolog data)
   D-Galacturonate [extracellular space] <=> D-Galacturonate [cytosol]

696. D-galacturonate transport via diffusion (extracellular to periplasm)
   D-Galacturonate [extracellular space] <=> D-Galacturonate [periplasm]
   Genes: YP_001083918.1 or YP_001084067.1

697. D-galacturonate transport via proton symport, reversible (periplasm)
   D-Galacturonate [periplasm] + H+ [periplasm] => D-Galacturonate [cytosol] + H+ [cytosol]
   Genes: YP_001084896.1 or YP_001086048.1

698. D-galactose transport via diffusion (extracellular to periplasm)
   D-Galactose [extracellular space] <=> D-Galactose [periplasm]

699. D-galactose transport in via proton symport (periplasm)
   D-Galactose [periplasm] + H+ [periplasm] => D-Galactose [cytosol] + H+ [cytosol]
   Genes: YP_001084470.1

700. A6PAG
   ATP + D-Galactose + H+ => ADP + D-Galactose 6-phosphate  (cytosol)

701. D-glucosamine transport via PEP:Pyr PTS
   D-Glucosamine [extracellular space] + Phosphoenolpyruvate [cytosol] => D-Glucosamine 6-phosphate [cytosol] + Pyruvate [cytosol]
   Genes: YP_001083470.1 or (YP_001083470.1 and YP_001083642.1)

702. Glyceraldehyde-3-phosphate phosphatase
   Glyceraldehyde 3-phosphate + H2O => D-Glyceraldehyde + Phosphate  (cytosol)
   Genes: YP_001084687.1

703. GDOCBIK
   Adenosyl cobinamide + GTP <=> Adenosyl cobinamide phosphate + GDP + H+  (cytosol)
   Genes: YP_001084688.1

704. D-glucarate transport via diffusion (extracellular to periplasm)
   D-Glucarate [extracellular space] <=> D-Glucarate [periplasm]

705. D-glucarate transport via proton symport, reversible (periplasm)
   D-Glucarate [periplasm] + H+ [periplasm] => D-Glucarate [cytosol] + H+ [cytosol]
   Genes: YP_001084131.1 or YP_001084834.1

706. D-glucuronat transport via diffusion (extracellular to periplasm)
   D-Glucuronate [extracellular space] <=> D-Glucuronate [periplasm]
   Genes: YP_001083918.1 or YP_001084067.1

707. D-glucuronate transport via proton symport, reversible (periplasm)
   D-Glucuronate [periplasm] + H+ [periplasm] => D-Glucuronate [cytosol] + H+ [cytosol]
   Genes: YP_001084896.1 or YP_001086048.1

708. D-glucose transport via ABC system, EC 3.6.3.17
   ATP [cytosol] + D-Glucose [extracellular space] + H2O [cytosol] => ADP [cytosol] + D-Glucose [cytosol] + H+ [cytosol] + Phosphate [cytosol]
   Genes: YP_001084391.1

709. D-glucose transport via PEP:Pyr PTS
   D-Glucose [extracellular space] + Phosphoenolpyruvate [cytosol] => D-Glucose 6-phosphate [cytosol] + Pyruvate [cytosol]
   Genes: YP_001083470.1 or (YP_001083470.1 and YP_001083642.1)

710. Glucose 6-phosphate dehydrogenase, EC 1.1.1.363, 1.1.1.49
   D-Glucose 6-phosphate + NADP+ <=> 6-phospho-D-glucono-1,5-lactone + H+ + NADPH  (cytosol)

711. Myo Inositol 1 phosphate synthase, EC 5.5.1.4
   D-Glucose 6-phosphate => 1D-myo-Inositol 1-phosphate  (cytosol)

712. Alpha,alpha-trehalose-phosphate synthase (UDP-forming), EC 2.4.1.15
   D-Glucose 6-phosphate + UDPglucose => H+ + Alpha,alpha'-Trehalose 6-phosphate + UDP  (cytosol)
   Genes: YP_001083843.1

713. Alpha,alpha'-Trehalose 6-phosphate transport (transport mechanism unknown - evidence from biolog data)
   Alpha,alpha'-Trehalose 6-phosphate [extracellular space] <=> Alpha,alpha'-Trehalose 6-phosphate [cytosol]

714. Glucose transport via diffusion (extracellular to periplasm)
   D-Glucose [extracellular space] <=> D-Glucose [periplasm]
   Genes: YP_001085857.1

715. Glucose dehydrogenase (ubiquinone-8 as acceptor) (periplasm)
   D-Glucose [periplasm] + H2O [periplasm] + Ubiquinone-8 [cytosol] => D-Gluconate [periplasm] + H+ [periplasm] + Ubiquinol-8 [cytosol]
   Genes: YP_001085855.1 or YP_001086419.1

716. D-gluconate transport via proton symport, reversible (periplasm)
   D-Gluconate [periplasm] + H+ [periplasm] => D-Gluconate [cytosol] + H+ [cytosol]
   Genes: YP_001083542.1

717. D-glucose transport via PEP:Pyr PTS (periplasm)
   D-Glucose [periplasm] + Phosphoenolpyruvate [cytosol] => D-Glucose 6-phosphate [cytosol] + Pyruvate [cytosol]
   Genes: YP_001083470.1

718. D-glucose transport in via proton symport (periplasm)
   D-Glucose [periplasm] + H+ [periplasm] => D-Glucose [cytosol] + H+ [cytosol]
   Genes: YP_001084470.1

719. L-glutamine transport via ABC system, EC 3.6.3.21
   ATP [cytosol] + L-Glutamine [extracellular space] + H2O [cytosol] => ADP [cytosol] + L-Glutamine [cytosol] + H+ [cytosol] + Phosphate [cytosol]
   Genes: YP_001084426.1 and YP_001084427.1 and YP_001084428.1

720. L-glutamine transport via diffusion (extracellular to periplasm)
   L-Glutamine [extracellular space] <=> L-Glutamine [periplasm]

721. L-glutamine transport via ABC system (periplasm), EC 3.6.3.21
   ATP [cytosol] + L-Glutamine [periplasm] + H2O [cytosol] => ADP [cytosol] + L-Glutamine [cytosol] + H+ [cytosol] + Phosphate [cytosol]
   Genes: YP_001085335.1

722. L-glutamate transport via ABC system, EC 3.6.3.21
   ATP [cytosol] + L-Glutamate [extracellular space] + H2O [cytosol] => ADP [cytosol] + L-Glutamate [cytosol] + H+ [cytosol] + Phosphate [cytosol]
   Genes: YP_001084520.1 and YP_001084521.1 and YP_001084522.1 and YP_001084523.1

723. L-glutamate transport via proton symport, reversible (periplasm)
   L-Glutamate [periplasm] + H+ [periplasm] => L-Glutamate [cytosol] + H+ [cytosol]
   Genes: YP_001086088.1

724. Na+/glutamate symport
   L-Glutamate [extracellular space] + Sodium [extracellular space] => L-Glutamate [cytosol] + Sodium [cytosol]
   Genes: YP_001084497.1 or YP_001085250.1 or YP_001085492.1

725. Glycine betaine transport via ABC system
   ATP [cytosol] + Glycine betaine [extracellular space] + H2O [cytosol] => ADP [cytosol] + Glycine betaine [cytosol] + H+ [cytosol] + Phosphate [cytosol]
   Genes: YP_001083769.1 or YP_001085397.1

726. Glycerol-2-phosphate transport via diffusion (extracellular to periplasm)
   Glycerol 2-phosphate [extracellular space] <=> Glycerol 2-phosphate [periplasm]

727. Sn-Glycerol 2-phosphate transport via ABC system (periplasm)
   ATP [cytosol] + Glycerol 2-phosphate [periplasm] + H2O [cytosol] => ADP [cytosol] + Glycerol 2-phosphate [cytosol] + H+ [cytosol] + Phosphate [cytosol]
   Genes: YP_001084391.1

728. Glycerol-2-phosphate phosphatase, EC 3.1.3.19
   Glycerol 2-phosphate + H2O => Glycerol + Phosphate  (cytosol)
   Genes: YP_001086104.1

729. D-glycerate transport via diffusion (extracellular to periplasm)
   (R)-Glycerate [extracellular space] <=> (R)-Glycerate [periplasm]

730. D-glycerate transport via proton symport, reversible (periplasm)
   (R)-Glycerate [periplasm] + H+ [periplasm] => (R)-Glycerate [cytosol] + H+ [cytosol]
   Genes: YP_001084131.1 or YP_001084834.1

731. Glycolate transport via diffusion
   Glycolate [extracellular space] <=> Glycolate [cytosol]

732. Glycolate transport via diffusion (extracellular to periplasm)
   Glycolate [extracellular space] <=> Glycolate [periplasm]

733. Glycolate transport via sodium symport (periplasm)
   Glycolate [periplasm] + Sodium [periplasm] => Glycolate [cytosol] + Sodium [cytosol]
   Genes: YP_001086291.1

734. Glycine transport via sodium symport
   Glycine [extracellular space] + Sodium [extracellular space] => Glycine [cytosol] + Sodium [cytosol]
   Genes: YP_001086449.1

735. Glycine transport via diffusion (extracellular to periplasm)
   Glycine [extracellular space] <=> Glycine [periplasm]

736. Glycine transport in via proton symport (periplasm)
   Glycine [periplasm] + H+ [periplasm] => Glycine [cytosol] + H+ [cytosol]
   Genes: YP_001085652.1